microRNA: hsa-miR-4723-5p
Species: Mus musculus
Database: miRTarBase
Content: experimentally tested microRNA to target interactions; genes are those of the organism named

Weak evidence from HITS-CLIP聽, PMID 24038734 (2):
Ago2, Hhip
